EC 1.17.9.2: (+)-pinoresinol hydroxylase (BRENDA)
Synonyms: BLX42_10690, BLX42_10695, pinAB, pinoresinol alpha-hydroxylase
MetaCyc pathways: pinoresinol degradation

Protein:
- Pseudomonas sp. SG-MS2 [Shettigar 2020]

Substrates and products:
- (+)-pinoresinol + 2 oxidized azurin + H2O -> (+)-6-hydroxypinoresinol + 2 reduced azurin + 2 H+; Pseudomonas sp. SG-MS2 [Shettigar 2020]
- (+)-pinoresinol + 2,6-dichlorophenolindophenol + phenazine methosulfate + H2O -> (+)-6-hydroxypinoresinol + reduced 2,6-dichlorophenolindophenol + ?; Pseudomonas sp. SG-MS2 [Shettigar 2020]

Cofactors:
- flavin (the flavoprotein component has a covalently attached flavin that it is attached to H411 through an alpha-N3-histidyl-FAD linkage); Pseudomonas sp. SG-MS2 [Shettigar 2020]

KM:
- 0.00117 mM for (+)-pinoresinol (pH 7.2, 28°C); Pseudomonas sp. SG-MS2 [Shettigar 2020]

Specific activity:
- 28.2 µmol/min/mg (pH 7.2, 28°C); Pseudomonas sp. SG-MS2 [Shettigar 2020]

Function:
- physiological function (the pinoresinol-oxidizing enzyme in Pseudomonas sp. SG-MS2 is a flavocytochrome complex produced by the translationally coupled BLX42_10690 and BLX42_10695 genes); Pseudomonas sp. SG-MS2 [Shettigar 2020]

Expression:
- up-regulated (the enzyme is overexpressed upon exposure to (+)-pinoresinol, along with 45 other proteins); Pseudomonas sp. SG-MS2 [Shettigar 2020]

Cloning:
- expression in Escherichia coli; Pseudomonas sp. SG-MS2 [Shettigar 2020]

Names used:
- BLX42_10690 (gene name, flavoprotein component); Pseudomonas sp. SG-MS2 [Shettigar 2020]
- BLX42_10695 (gene name, cytochrome component); Pseudomonas sp. SG-MS2 [Shettigar 2020]
- pinAB; Pseudomonas sp. SG-MS2 [Shettigar 2020]
- pinoresinol alpha-hydroxylase; Pseudomonas sp. SG-MS2 [Shettigar 2020]

References:
[Shettigar 2020] Shettigar, M.; Balotra, S.; Kasprzak, A.; Pearce, S.L.; Lacey, M.J.; Taylor, M.C.; Liu, J.W.; Cahill, D.; Oakeshott, J.G.; Pandey, G. Oxidative catabolism of (+)-pinoresinol is initiated by an unusual flavocytochrome encoded by translationally coupled genes within a cluster of (+)-pinoresinol-coinduced genes in Pseudomonas sp. strain SG-MS2 (2020), Appl. Environ. Microbiol., 86, e00375 .